Organism: Homo sapiens
Source: HGNC, mainclass

Members (5):
- ACY1, CNDP1, CNDP2, PM20D1, PM20D2

Category: M20 metallopeptidases